Effect of chronic treatment with PDF and addition of AlaGln on individual pathways
The Peritoneal Surface Proteome in a Model of Chronic Peritoneal Dialysis Reveals Mechanisms of Membrane Damage and Preservation. Michael Boehm, et al. Front Physiol. 2019;10:472. PMC6530346, F5

Effect of chronic treatment with PDF and addition of AlaGln on individual pathways, incl. example of “acute phase response signaling”. (A) Activation heatmap of enriched canonical pathways from IPA for the four effects calculated from the mixed model analysis. (B) Common trunk of the canonical pathway “acute phase signaling”, presented as an example of a significantly enriched pathway in the comparison of both the SCB PDF and additive effects. (C) Regulation pattern for the SCB PDF effect. (D) Regulation pattern for the SCB+AG effect. Red protein symbols denote upregulated proteins, green protein symbols denote downregulated proteins. Gray protein symbols denote proteins that were identified but not found significantly differentially regulated. Gray protein symbols denote proteins that were not identified in the proteomics experiment.

Text mining of the figure suggests these Homo sapiens genes: RHO, CAT, GAA, LBR, FGA, FN1, GRP, AGT, HAMP, APCS, PLG, AHSG, TTR, AMBP, IL6, APOH, NACA, CRP, FGB, HP, TH, TF, CS, HRG, NF2, APOM, CP, CFB, SERPINE1, THRA, SERPING1, LBP, F2
